BUD2 (SGD:S000001575)
Organism: Saccharomyces cerevisiae S288C
Type: Gene Ontology causal activity model

Annotated activities:
- BUD2 has GTPase activator activity; input BUD2 [PMID 8371782]
- BUD2 acts in bipolar cellular bud site selection [PMID 2065354]
- BUD2 acts in mitotic spindle orientation checkpoint signaling [PMID 22558355]
- BUD2 acts in establishment or maintenance of cell polarity (part of invasive growth in response to glucose limitation) [PMID 23783029]
- BUD2 acts in filamentous growth [PMID 15645503]
- BUD2 acts in invasive filamentous growth [PMID 23783029]
- BUD2 acts in axial cellular bud site selection [PMID 22558355]
Other statements:
- BUD2 (located in cellular bud neck) [PMID 10444589]
- BUD2 (located in cytoplasm) [PMID 14562095]
- BUD2 (located in incipient cellular bud site) [PMID 10444589]
- BUD2 (located in prospore membrane) [PMID 24390141]